ECT2 (Homo sapiens): relations recorded in PhosphoSitePlus

ECT2 has its phosphorylation controlled by CDK1 [PMID 16170345, 16247472, 18669648, 21189248, 21712546, 22115753 and 10 more]; PRKCI [PMID 16964243, 20068231, 20562096, 21189248, 21406692, 21712546 and 11 more].